Physiological mechanisms through which beetroot juice (BRJ) influences nitric oxide availability, vascular function, and skeletal muscle energetics
Beetroot Juice and Exercise for Clinical Health and Athletic Performance: A Narrative Review. Eunjoo Lee, et al. Nutrients. 2026 Jan;18(1). PMC12787555, F1

Overview of the physiological mechanisms through which beetroot juice (BRJ) influences nitric oxide availability, vascular function, and skeletal muscle energetics. (a) Entero-salivary nitrate reduction and hypoxic/acidic conversion of NO3− → NO2− → NO, involving deoxygenated Hb/Mb, XOR, and mitochondrial pathways. (b) Endothelial NO signaling through the sGC–cGMP–PKG pathway promotes vasodilation, blood flow regulation, and improved vascular function. (c) NO effects on skeletal muscle energetics, including enhanced mitochondrial efficiency, faster PCr resynthesis, lower ATP cost, and modulation of Ca2+ handling via RyR and SERCA. ↑ and ↓ indicate increases and decreases, respectively. The red cross denotes NO-mediated inhibition or competition of oxygen binding at cytochrome c oxidase (Complex IV)
